NAD+ + (S)-Malic acid = NADH + Pyruvic acid + CO2 ( Pyruvate metabolism )

Organism: Homo sapiens
Source: INOH (Pathway Commons 12) MI0025742

Steps:

Reaction 1: Oxidation/reduction
Pyruvic acid + CO2 + NADH <=> (S)-Malic acid + NAD+
Takes place in: cell
Catalyst: ME2
Follows, from another pathway: NAD+ + (S)-Lactic acid = NADH + Pyruvic acid ( Pyruvate metabolism ); NAD+ + (R)-Lactic acid = NADH + Pyruvic acid ( Pyruvate metabolism )

Participating genes (1): ME2